Alteration of the IFN-I signaling pathway by HTLV-1
HTLV-1 and Innate Immunity. Chloé Journo, et al. Viruses. 2011 Aug;3(8):1374-1394. PMC3185810, F2

Alteration of the IFN-I signaling pathway by HTLV-1. Binding of IFN-I on IFNAR-1 and IFNAR-2 IFNAR receptors activates the Jak1 and Tyk2 kinases, which phosphorylate STAT1 and STAT2 proteins. Activated STATs form heterodimers that bind to IRF9 to generate the ISGF3 complex. This complex migrates into the nucleus and activates the transcription of ISGs by recruiting the co-activator CBP/p300. HTLV-1 hinders Tyk2 and STAT2 phosphorylation. Moreover, HTLV-1 Tax interacts with CBP/p300 and inhibits its recruitment by the ISGF3 complex. From data published in [,].

Possible Homo sapiens genes, matched automatically to the figure's text: IFNAR2, IFNAR1, JAK1, TYK2, STAT2
